Organism: Staphylococcus aureus (strain MSSA476)

Member: N-(2-amino-2-carboxyethyl)-L-glutamate synthase, gene sbnA (SAS0090), UniProt Q6GD09, EC 2.5.1.140
  O-phospho-L-serine + L-glutamate = N-[(2S)-2-amino-2-carboxyethyl]-L-glutamate + phosphate + H(+) [RHEA:52384]
  Cofactors: pyridoxal 5'-phosphate
  Evidence for the pathway: by similarity

Pathway: Siderophore biosynthesis in Staphylococcus aureus (strain MSSA476).
